Ortholog: recombination associated protein RdgC
KEGG ortholog K03554
Symbol: rdgC

[Functional classification]
KEGG Orthology (KO) > Brite Hierarchies > Protein families: genetic information processing > DNA repair and recombination proteins
DNA repair and recombination proteins > Prokaryotic type > DSBR (double strand breaks repair) > HR (homologous recombination) > RecFOR pathway proteins

[Genes in model organisms]
Escherichia coli K-12 MG1655: rdgC
Pseudomonas aeruginosa PAO1: PA3263

[Cross-references]
COG: COG2974

[References]
Ha JY et al. The recombination-associated protein RdgC adopts a novel toroidal architecture for DNA binding. Nucleic Acids Res 35:2671-81 (2007) doi:10.1093/nar/gkm144
